# iron/zinc/manganese/copper transport system permease protein
KEGG ortholog K11705
Symbol: mtsC

Pathways:
  ABC transporters (map02010)

Functional classification:
  KEGG Orthology (KO) > Brite Hierarchies > Protein families: signaling and cellular processes > Transporters
  Transporters > ABC transporters, prokaryotic type > Metallic cation, iron-siderophore and vitamin B12 transporters > Iron/zinc/manganese/copper transporter

Cross-references:
  COG: COG1108
  TC: 3.A.1.15.6

References:
  Sun X et al. Lipoprotein MtsA of MtsABC in Streptococcus pyogenes primarily binds ferrous ion with bicarbonate as a synergistic anion. FEBS Lett 582:1351-4 (2008) doi:10.1016/j.febslet.2008.03.020
  Janulczyk R et al. MtsABC is important for manganese and iron transport, oxidative stress resistance, and virulence of Streptococcus pyogenes. Infect Immun 71:2656-64 (2003) doi:10.1128/IAI.71.5.2656-2664.2003
  Janulczyk R et al. Identification and characterization of a Streptococcus pyogenes ABC transporter with multiple specificity for metal cations. Mol Microbiol 34:596-606 (1999) doi:10.1046/j.1365-2958.1999.01626.x
